Type: protein
Organism: Homo sapiens

Curated causal relations that act on it:
TNKS (Poly [ADP-ribose] polymerase tankyrase-1) stabilizes [this protein] by binding.
  Evidence (PMID 32409565; Rattus norvegicus, brain): Upon investigating the functional effect, we find that interaction with Tnks-1/2 inhibits the ubiquitination and proteasomal turnover of TDP-43, leading to its stabilization. We further show that proteasomal turnover of TDP-43 occurs preferentially in the nucleus; our data indicate that Tnks-1/2 stabilizes TDP-43 by promoting cytoplasmic accumulation, which sequesters the protein from nuclear proteasome degradation.

TNKS2 (Poly [ADP-ribose] polymerase tankyrase-2) stabilizes [this protein] by binding.
  Evidence (PMID 32409565; Rattus norvegicus, brain): Upon investigating the functional effect, we find that interaction with Tnks-1/2 inhibits the ubiquitination and proteasomal turnover of TDP-43, leading to its stabilization. We further show that proteasomal turnover of TDP-43 occurs preferentially in the nucleus; our data indicate that Tnks-1/2 stabilizes TDP-43 by promoting cytoplasmic accumulation, which sequesters the protein from nuclear proteasome degradation.

ABL1 (Tyrosine-protein kinase ABL1) up-regulates the quantity of [this protein] by phosphorylation at Tyr43 (PGACGLRyRNPVSQC).
  Evidence (PMID 36552734; Homo sapiens): The phosphorylation of tyrosine 43 of TDP-43 by c-Abl led to increased TDP-43 levels in the cytoplasm and increased the formation of G3BP1-positive stress granules in SH-SY5Y cells.

CDC7 (Cell division cycle 7-related protein kinase) up-regulates the activity of [this protein] by phosphorylation at Ser410 (SSMDSKSsGWGM), Ser409 (GSSMDSKsSGWGM).
  Evidence (PMID 23424178; Homo sapiens): We show CDC7 robustly phosphorylates TDP-43 at pathological residues S409/410 in C. elegans, in vitro, and in human cell culture.
  Evidence (PMID 23424178; Homo sapiens): Among these, CDC7 directly phosphorylates TDP-43 on serines 409 and 410 both in vitro and in vivo .

UBQLN2 (Ubiquilin-2) destabilizes [this protein] by binding.
  Evidence (PMID 23541532; Homo sapiens, H4 neuroglioma cell): Here, we describe a high affinity interaction between UBQLN2 and TDP-43 and demonstrate that overexpression of both UBQLN2 and TDP-43 reduces levels of both exogenous and endogenous TDP-43 in human H4 cells. Consequently, these data suggest that UBQLN2 enhances the clearance of TDP-43

IKBKB (Inhibitor of nuclear factor kappa-B kinase subunit beta) destabilizes [this protein] by phosphorylation at Ser92 (MDETDASsAVKVKRA), Thr8 (MSEYIRVtEDENDEP).
  Evidence (PMID 38197897; Homo sapiens, HEK-293T cell): IκB kinase phosphorylates cytoplasmic TDP-43 and promotes its proteasome degradation. Furthermore, we identified IKKβ-induced phosphorylation sites of TDP-43 and found that phosphorylation at Thr8 and Ser92 is important for the reduction of TDP-43 by IKK.

D-glucitol (small molecule) down-regulates the activity of [this protein] by relocalization (indirect).
  Evidence (PMID 33172210; Homo sapiens, motoneuron): We found that osmotic stress robustly induced nuclear loss of TDP-43, SPFQ, FUS, hnRNPA1 and hnRNPK, with characteristic changes in nucleocytoplasmic localisation in an RBP-dependent manne

Osmotic_stress (stimulus) down-regulates the activity of [this protein] by relocalization (indirect).
  Evidence (PMID 33172210; Homo sapiens, motoneuron): We found that osmotic stress robustly induced nuclear loss of TDP-43, SPFQ, FUS, hnRNPA1 and hnRNPK, with characteristic changes in nucleocytoplasmic localisation in an RBP-dependent manne

Regulated entity: TARDBP
Identifier: Q13148
Protein name: TAR DNA-binding protein 43